Target: PHC1
Organism: Homo sapiens
Identifier: P78364
Protein name: Polyhomeotic-like protein 1

Regulation collected from pathway and interaction resources:
1. FOXP3 (Forkhead box protein P3) regulates transcription of PHC1 [HTRIdb; PMID 20554955]
2. POU5F1 (POU domain, class 5, transcription factor 1) induces transcription of PHC1 [ExTRI, NTNU.Curated; PMID 20505756]
3. Small molecules without a cited paper, each acts on PHC1: 60953 [CancerDrugsDB]
4. Binding partners, no direction known: BMI1 [HINT, HPRD, IntAct, Lit-BM-17; PMID 23523425, 33961781, 9009205, 9121482, 15563468, 19636380, 20601937, 22325352, 27647897, 27705803, 9199346]; CBX8 [HINT, IntAct, SPIKE; PMID 26496610, 33961781, 17332741]; HSPA8 [HPRD, SPIKE; PMID 16169070]; PCGF2 [HINT, IntAct, Lit-BM-17; PMID 23523425, 33961781, 32296183, 19636380, 20601937, 22325352, 27705803]; PHC2 [HINT, HPRD, Lit-BM-17, SPIKE; PMID 33961781, 9121482, 15563468, 16189514, 16713569]; RNF2 [HINT, HPRD; PMID 18650381, 26496610, 33961781, 12183370]; SFMBT1 [HPRD, SPIKE; PMID 16189514]; SFMBT2 [HINT, IntAct; PMID 33961781, 32296183]; UBE2I [HPRD, SPIKE; PMID 16189514, 16713569]

Intercellular roles and location: intracellular